MNXR168704: reaction in the MetaNetX namespace

Reaction: N-hexadecanoylethanolamine (MNXM107548) + H(+) (MNXM1) + 1-hexadecanoyl-2-(9Z,12Z-octadecadienoyl)-sn-glycero-3-phosphate (MNXM66477) = N,1-dihexadecanoyl-2-(9Z,12Z-octadecadienoyl)-sn-glycero-3-phosphoethanolamine (MNXM146804) + H2O (WATER)
Mass and charge balanced.
Compounds:
- N-hexadecanoylethanolamine (MNXM107548; chebi:71464), C18H37NO2, charge 0, SMILES CCCCCCCCCCCCCCCC(=O)NCCO
- H(+) (MNXM1; mnx:PROTON), H, charge 1, SMILES [H+]
- 1-hexadecanoyl-2-(9Z,12Z-octadecadienoyl)-sn-glycero-3-phosphate (MNXM66477; chebi:72860), C37H67O8P, charge -2, SMILES CCCCC/C=C\C/C=C\CCCCCCCC(=O)O[C@H](COC(=O)CCCCCCCCCCCCCCC)COP(=O)([O-])[O-]
- N,1-dihexadecanoyl-2-(9Z,12Z-octadecadienoyl)-sn-glycero-3-phosphoethanolamine (MNXM146804; chebi:85334), C55H103NO9P, charge -1, SMILES CCCCC/C=C\C/C=C\CCCCCCCC(=O)O[C@H](COC(=O)CCCCCCCCCCCCCCC)COP(=O)([O-])OCCNC(=O)CCCCCCCCCCCCCCC
- H2O (WATER; mnx:WATER), H2O, charge 0, SMILES [H]O[H]

The same reaction in each source database:
- Rhea 45596: N,1-dihexadecanoyl-2-(9Z,12Z-octadecadienoyl)-sn-glycero-3-phosphoethanolamine + H2O = 1-hexadecanoyl-2-(9Z,12Z-octadecadienoyl)-sn-glycero-3-phosphate + N-hexadecanoylethanolamine + H(+)
